Organism: Shewanella pealeana (strain ATCC 700345 / ANG-SQ1)

Member: S-adenosylmethionine:tRNA ribosyltransferase-isomerase, gene queA (Spea_1469), UniProt A8H2K7, EC 2.4.99.17
  7-aminomethyl-7-carbaguanosine(34) in tRNA + S-adenosyl-L-methionine = epoxyqueuosine(34) in tRNA + adenine + L-methionine + 2 H(+) [RHEA:32155]
  Location: Cytoplasm
  Evidence for the pathway: by sequence model
Member: Queuine tRNA-ribosyltransferase, gene tgt (Spea_1470), UniProt A8H2K8, EC 2.4.2.29
  7-aminomethyl-7-carbaguanine + guanosine(34) in tRNA = 7-aminomethyl-7-carbaguanosine(34) in tRNA + guanine [RHEA:24104]
  Cofactors: Zn(2+)
  Evidence for the pathway: by sequence model

Pathway: tRNA-queuosine biosynthesis (trna modification) in Shewanella pealeana (strain ATCC 700345 / ANG-SQ1).
